FCGR3A: innate immunity interactions
Curated in InnateDB. Organism: Homo sapiens.

CD14 interacts with FCGR3A (physical association). fluorescent resonance energy transfer, monocyte, PMID 11745332